MNXR185512: pectinesterase

Reaction: Pectin (MNXM725889) + H2O (WATER) = 1-4-alpha-D-galacturonosyl (MNXM726532) + methanol (MNXM729799)
Not balanced or not checked.
EC numbers: 3.1.1.11 (pectinesterase)

The same reaction in each source database:
- ModelSEED rxn44061: H2O + Pectin = H+ + Methanol + 1-4-alpha-D-galacturonosyl
